FOXP4 (forkhead box P4)
Signalling relations curated in SPIKE. Organism: Homo sapiens.

- Upstream: MYC inhibits (-) FOXP4 by transcription regulation. MYC putative target genes [Zeller 2006, PMID 17093053]
- Interacts with: FOXP1 [PMID 14701752]; DEGS1 (Y2H) [PMID 17145710]